Relations of Homo sapiens BMPR1A in Comparative Toxicogenomics Database, through Pathway Commons
Gene-to-gene relations here were derived automatically, often by joining two papers through a shared chemical. They need not mean that one gene acts on the other.

BMPR1A has its expression controlled by INS [PMID 28628672].
BMPR1A is affected by (-)-epigallocatechin 3-gallate [PMID 22079256]; 17beta-hydroxy-5alpha-androstan-3-one [PMID 29581250]; 3-isobutyl-1-methyl-7H-xanthine [PMID 28628672]; Arsenic [PMID 24675094, 25304211]; Glyphosate [PMID 31295307]; Lactic Acid [PMID 30851411]; N(alpha)-methyl-L-tryptophan [PMID 31054353]; Rutecarpine [PMID 25633564]; adenosine [PMID 34070360]; aflatoxin B1 [PMID 30157460]; apomorphine [PMID 25633564]; aristolochic acid A [PMID 33212167]; benzo[a]pyrene [PMID 27901495, 30157460]; benzo[a]pyrene diol epoxide I [PMID 19150397, 20382639]; benzo[e]pyrene [PMID 30157460]; bisphenol A [PMID 28628672, 31601247, 33376534]; caffeine [PMID 35688186]; copper(II) sulfate [PMID 19549813]; cyclosporin A [PMID 25562108]; dexamethasone [PMID 28628672]; dicrotophos [PMID 28302478]; dorsomorphin [PMID 25633564]; fulvestrant [PMID 31601247]; heparin [PMID 25633564]; indometacin [PMID 28628672].
BMPR1A is affected by methapyrilene [PMID 30157460]; ozone [PMID 35430440]; potassium chromate [PMID 22079256]; quercetin [PMID 21632981]; valproic acid [PMID 21427059, 23179753, 25979313]; zoledronic acid [PMID 24714768].